Organism: Kosmotoga olearia (strain ATCC BAA-1733 / DSM 21960 / TBF 19.5.1)

Sub-pathway: AMP from ADP
Step 1 of 1: Adenylate kinase, gene adk (Kole_1881), UniProt C5CGI1, EC 2.7.4.3
  AMP + ATP = 2 ADP [RHEA:12973]
  Location: Cytoplasm
  Function: Catalyzes the reversible transfer of the terminal phosphate group between ATP and AMP. Plays an important role in cellular energy homeostasis and in adenine nucleotide metabolism.
  Evidence for the pathway: by sequence model

Sub-pathway: AMP from adenine
Step 1 of 1: Adenine phosphoribosyltransferase, gene apt (Kole_0179), UniProt C5CIH1, EC 2.4.2.7
  AMP + diphosphate = 5-phospho-alpha-D-ribose 1-diphosphate + adenine [RHEA:16609]
  Location: Cytoplasm
  Evidence for the pathway: by sequence model

Pathway: AMP biosynthesis via salvage pathway (purine metabolism) in Kosmotoga olearia (strain ATCC BAA-1733 / DSM 21960 / TBF 19.5.1).
